Bhlhe40 as a TRM metabolic regulator
Metabolic Regulation of Tissue-Resident Memory CD8+ T cells. Trupti Vardam-Kaur, et al. Curr Opin Pharmacol. ;57:117-124. PMC8164981, F1

Bhlhe40 expression promotes the up-regulation of TRM-associated transcription factors like Runx3 and Notch1/2, and concomitantly is crucial for the engagement of the TCA/OXPHOS pathway, thus favoring mitochondrial function in TRM. Consequently, Bhlhe40+ TRM display enhanced mitochondrial fitness, effector function and ability to establish residency long-term. Unveiling a) which upstream factors support Bhlhe40 expression, with special attention to TGF-β, and b) whether Bhlhe40 specifically directs the formation of Blimp1+ effector-like TRM are subjects for future research.

Candidate Homo sapiens genes, from OCR of the figure and alias matching: BHLHE40, RUNX3, NOTCH1, NOTCH2, ID3, TGFBR2
